EC 3.1.6.8: cerebroside-sulfatase (BRENDA) (part 1 of 3)
Reaction: a cerebroside 3-sulfate + H2O = a cerebroside + sulfate
Class: Hydrolases > Acting on ester bonds > Sulfuric-ester hydrolases
Synonyms: ARS, arylsulfatase A, sulfatase, cerebroside, cerebroside sulfatase, cerebroside sulfate sulfatase, arylsulfatase E, ASA, Cerebroside-sulfatase, ARSA, AS-A, arylsulfatase-A
KEGG pathways: Sphingolipid metabolism; Steroid hormone biosynthesis

Protein:
- Rattus norvegicus, Bos taurus, Homo sapiens, Sus scrofa, Oryctolagus cuniculus, Gallus gallus, Mus musculus, Acipenser gueldenstaedtii [Wojczyk 1992, Nicholls 1971, Sarafian 1982, Fluharty 1980, Fischer 1978a, Stevens 1976, Fischer 1975, Mraz 1976a, Mraz 1976b, Jefrey 1973, Stinshoff 1975, Fluharty 1974, Porter 1972, Roy 1979, Mehl 1968, Fluharty 1978, Helwig 1977, Farooqui 1979, Waheed 1980, Farooqui 1972, Stevens 1975, Fischer 1978b, Nikolajczyk 1992, Gadella 1992, Park 1996]
- further papers [Sommerlade 1994, Roy 1976, Franco 1995, Lewinski 2000, Marcao 2003, Weerachatyanukul 2003, Yaghootfam 2003, Heine 2004, Yaghootfam 2004, Chen 2001, Bognar 2006, Sarosiek 2004, Luca 2005, Bhattacharyya 2007, Kasinathan 2006, Jimenez 2006, Capotondo 2007, Wu 2007, Anupriwan 2008, Matzner 2009, Schroeder 2010, Poeppel 2010]
- 81 woman, including 28 healthy woman, 29 woman with benign breast disease and 24 patients with primary breast cancer; Homo sapiens [Turkmen 2001]
- annelida; Lumbricus terrestris [Mraz 1974]
- arthropoda; Maja squinado, Blaberus fuscus [Mraz 1976a, Mraz 1974]
- cnidaria; Actinia equina [Mraz 1974]
- echinodermata; Marthasterias glacialis [Mraz 1976a, Mraz 1974]
- females with breast cancer; Homo sapiens [Oner-Iyidogan 2005]
- hamster; golden Hamster; Mesocricetus auratus [Baldoni 2002]
- male sprague-dawley rats; Rattus norvegicus [Jean 2006]
- molusca; Patella vulgata, Helix pomatia, Limaria tuberculata, Pecten jacobaeus [Mraz 1976a, Mraz 1974]
- plasmid encoding human arylsulfatase A was expressed in arylsulfatase A-deficient mice, HEK-293 cells, HeLa cells and COS-7 cells; Homo sapiens [Takakusaki 2005]
- porifera; Tethya aurantium [Mraz 1976a, Mraz 1976c, Mraz 1974]
- tunicata; Microcosmus sulcatus [Mraz 1976a, Mraz 1976c, Mraz 1974]
- ARSA (P15289); Homo sapiens [Lukatela 1998, Vagedes 2002, Regis 2002, von Bulow 2001, Christianson 2004, Lugowska 2009, Schenk 2009, Cesani 2009, Boehringer 2017, Issa 2018]
- Arsa (P50428); Mus musculus [Fujita 2010]
- AS-A (Q8WNR3); Sus scrofa [Schenk 2009]

Reaction and mechanism:
- a cerebroside 3-sulfate + H2O = a cerebroside + sulfate (A detailed mechanism for sulfate ester cleavage is proposed, involving an aldehyde hydrate as the functional group.); Homo sapiens [von Bulow 2001]
- a cerebroside 3-sulfate + H2O = a cerebroside + sulfate (a detailed mechanism for sulfate ester cleavage is proposed, involving an aldehyde hydrate as the functional group); Homo sapiens [von Bulow 2001]
- a cerebroside 3-sulfate + H2O = a cerebroside + sulfate (hydrolyses galactose-3-sulfate residues in a number of lipids, also hydrolyses ascorbate 2-sulfate and many phenol sulfates, enzymes catalyze in addition to reaction of EC 3.1.6.8 also arylsulfatase reaction EC 3.1.6.1); Bos taurus, Microcosmus sulcatus, Tethya aurantium, Helix pomatia, Pecten jacobaeus, Patella vulgata, Lumbricus terrestris, Marthasterias glacialis, Actinia equina, Limaria tuberculata, Blaberus fuscus, Homo sapiens, Oryctolagus cuniculus, Gallus gallus [Nicholls 1971, Mraz 1976c, Mraz 1974, Fluharty 1978, Helwig 1977, Waheed 1980, Farooqui 1972]

Natural substrates and products:
- metachromatic leukodystrophy is a lysosomal storage disorder caused by the deficiency of enzyme; Homo sapiens [Yaghootfam 2004]
- recombinant mouse ArsA tightly binds to sulfated polysaccharides; Mus musculus [Fujita 2010]
- cerebroside 3-sulfate + H2O -> cerebroside + sulfate; Rattus norvegicus, Bos taurus, Homo sapiens, Patella vulgata, Microcosmus sulcatus, Marthasterias glacialis, Tethya aurantium, Maja squinado, Helix pomatia, Pecten jacobaeus, Lumbricus terrestris, Actinia equina, Limaria tuberculata, Blaberus fuscus, Sus scrofa, Oryctolagus cuniculus, Gallus gallus [Wojczyk 1992, Nicholls 1971, Sarafian 1982, Fluharty 1980, Fischer 1978a, Stevens 1976, Fischer 1975, Mraz 1976a, Mraz 1976b, Mraz 1976c, Jefrey 1973, Mraz 1974, Stinshoff 1975, Fluharty 1974, Porter 1972, Roy 1979, Mehl 1968, Fluharty 1978, Helwig 1977, Farooqui 1979, Waheed 1980, Farooqui 1972, Stevens 1975, Fischer 1978b, Nikolajczyk 1992]
- cerebroside 3-sulfate + H2O -> cerebroside + sulfate; further papers [Gadella 1992, Park 1996, Lukatela 1998, Roy 1976, Lewinski 2000, von Bulow 2001]
- cerebroside 3-sulfate + H2O -> cerebroside + sulfate (product: galactosyl ceramid); Homo sapiens [Vagedes 2002]
- cerebroside 3-sulfate + H2O -> cerebroside + sulfate (product: galactosyl ceramide); Homo sapiens [Vagedes 2002]
- cerebroside 3-sulfate + H2O -> cerebroside + sulfate (the enzyme catalyzes the first step in the degradation of the glycolipid cerebroside sulfate. Accumulation of cerebroside sulfate is responsible for metachromatic leukodystrophy, a severe autosomal recessive inherited disorder. Good correlation between the type of mutation, deficient arylsulfatase A activity and disease severity is recognized); Homo sapiens [Regis 2002]
- cerebroside 3-sulphate + H2O -> cerebroside + sulfate (the enzyme catalyzes the first step in the degradation of the glycolipid cerebroside sulfate); Homo sapiens [Regis 2002]
- sulfogalactosylceramide + H2O -> ?; Homo sapiens, Sus scrofa [Schenk 2009]
- sulfogalactosylglycerolipid + H2O -> ?; Homo sapiens, Sus scrofa [Schenk 2009]

Substrates and products:
- AS-A has mannose, N-acetylglucosamine and/or sialic acid residues as part of its glycosilation; Sus scrofa [Jimenez 2006]
- is able to disperse cumulus layers of cumulus oocyte complexes. Chondroitin sulfate A, chondroitin sulfate C, ovalbumin and heparan sulfate do not show interaction with AS-A; Sus scrofa [Wu 2007]
- substrate binding and docking study, using crystal structures, PDB IDs 1N2K and 1E2S, overview; Homo sapiens [Schenk 2009]
- substrate binding and docking study, using human crystal structures, PDB IDs 1N2K and 1E2S, overview; Sus scrofa [Schenk 2009]
- 1-naphthyl sulfate + H2O -> 1-naphthol + sulfate; Oryctolagus cuniculus [Waheed 1980]
- 1-O-alkyl-2-O-acyl-3-(beta-3'-sulfogalactosyl)glycerol + H2O -> 1-O-alkyl-2-O-acyl-3-O-(beta-galactosyl)glycerol + sulfate; Homo sapiens [Fischer 1978a]
- 1-O-alkyl-2-O-acyl-3-(beta-3'-sulfogalactosyl)glycerol + H2O -> 1-O-alkyl-2-O-acyl-3-O-(beta-galactosyl)glycerol + sulfate (seminolipid, sulfoglycerolipids); Homo sapiens [Fischer 1978b]
- 1-O-alkyl-2-O-acyl-3-O-(beta-D-galactopyranoside-3'-sulfate)-glycerol + H2O -> 1-O-alkyl-2-O-acyl-3-O-beta-D-galactopyranoside-glycerol + sulfate; Homo sapiens [Fluharty 1974]
- 1-O-hexadecyl-2-O-hexadecanoyl-3-O-(beta-3'-sulfogalactosyl)glycerol + H2O -> 1-O-hexadecyl-2-O-hexadecanoyl-3-O-(beta-galactosyl)glycerol + sulfate; Sus scrofa [Gadella 1992]
- 2-hydroxy-5-nitrophenyl sulfate + H2O -> 2-hydroxy-5-nitrophenol + sulfate; Bos taurus, Mesocricetus auratus [Nicholls 1971, Baldoni 2002]
- 2-hydroxyphenyl sulfate + H2O -> 2-hydroxyphenol + sulfate; Bos taurus [Nicholls 1971]
- 2-naphthyl sulfate + H2O -> 2-naphthol + sulfate; Bos taurus [Nicholls 1971]
- 2-nitrophenyl sulfate + H2O -> 2-nitrophenol + sulfate; Bos taurus [Nicholls 1971]
- 2-nitropyridyl 3-sulfate + H2O -> 2-nitropyridin-3-ol + sulfate; Bos taurus [Nicholls 1971]
- 3-nitrophenyl sulfate + H2O -> 3-nitrophenol + sulfate; Bos taurus [Nicholls 1971]
- 4-nitrocatechol sulfate + H2O -> 4-nitrocatechol + sulfate; Homo sapiens, Mus musculus [Lugowska 2009, Anupriwan 2008, Matzner 2009]
- 4-nitrocatechol sulfate + H2O -> 4-nitrocatechol + sulfate (artificial substrate, Cys69 is the catalytic residue, and Lys302 and Lys123 act as residues anchoring the sulfate group to the active site, interaction with the enzyme active site, overview); Homo sapiens, Sus scrofa [Schenk 2009]
- 4-nitrophenyl sulfate + H2O -> 4-nitrophenol + sulfate; Bos taurus, Oryctolagus cuniculus, Homo sapiens [Nicholls 1971, Waheed 1980, Matzner 2009]
- 5,6,7,8-tetrahydro-2-naphthyl sulfate + H2O -> 5,6,7,8-tetrahydro-2-naphthol + sulfate; Bos taurus [Nicholls 1971]
- ascorbate 2-sulfate + H2O -> ascorbate + sulfate; Homo sapiens, Bos taurus, Oryctolagus cuniculus [Stevens 1976, Roy 1979, Fluharty 1978, Helwig 1977, Farooqui 1979, Waheed 1980]
- cerebroside 3-sulfate + H2O -> cerebroside + sulfate; Homo sapiens, Mus musculus [Regis 2002, Lugowska 2009, Anupriwan 2008]
- cerebroside 3-sulfate + H2O -> cerebroside + sulfate (3-O-sulfogalactosyl ceramide; product: galactosyl ceramide); Homo sapiens [Yaghootfam 2003]
- cerebroside 3-sulfate + H2O -> cerebroside + sulfate (activity depends on ionic strength); Homo sapiens [Stinshoff 1975]
- cerebroside 3-sulfate + H2O -> cerebroside + sulfate (no requirement for activators when acting on cerebroside sulfate); Homo sapiens [Stinshoff 1975]
- cerebroside 3-sulfate + H2O -> cerebroside + sulfate (the reaction requires saposin B, a non-enzymatic proteinaceous cofactor which presents sulfatide to the catalytic site of arylsulfatase A, desulfation is negligible when Sap B is substituted by Sap A, C, or D); Homo sapiens [Matzner 2009]
- chondroitin sulfate B + H2O -> sulfate; Sus scrofa [Wu 2007]
- dehydroisoandrosterone sulfate + H2O -> dehydroisoandrosterone + sulfate; Oryctolagus cuniculus [Farooqui 1979, Waheed 1980]
- estriol 3-sulfate + H2O -> estriol + sulfate; Oryctolagus cuniculus [Waheed 1980]
- estrone 3-sulfate + H2O -> estrone + sulfate; Oryctolagus cuniculus [Farooqui 1979, Waheed 1980]
- galactose(3-sulfate)beta1-1'(N-2-hydroxy-acyl)sphingosine + H2O -> galactose beta1-1'(N-2-hydroxy-acyl)sphingosine + sulfate; Sus scrofa [Gadella 1992]
- hyaluronan + H2O -> ?; Sus scrofa [Wu 2007]
- lysoseminolipid sulfate + H2O -> lysoseminolipid + sulfate (deacylated seminolipid); Homo sapiens [Fischer 1978b]
- methylumbelliferyl sulfate + H2O -> methylumbelliferone + sulfate; Homo sapiens, Oryctolagus cuniculus [Stevens 1976, Fluharty 1978, Waheed 1980, Stevens 1975]
- N-acyl-1-O-(beta-3-sulfogalactosyl)sphingosine + H2O -> (N-acyl-1-O-galactosyl) sphingosine + sulfate (sulfosphingolipids); Homo sapiens [Fischer 1978a, Fischer 1978b]
- N-lissamine rhodaminyl-(12-aminododecanoyl)cerebroside 3-sulfate + H2O -> ?; Homo sapiens [Capotondo 2007]
- naphthyl sulfate + H2O -> naphthol + sulfate; Bos taurus [Nicholls 1971]
- nitrocatechol sulfate + H2O -> nitrocatechol + sulfate; Rattus norvegicus, Bos taurus, Homo sapiens, Patella vulgata, Microcosmus sulcatus, Marthasterias glacialis, Tethya aurantium, Maja squinado, Helix pomatia, Pecten jacobaeus, Lumbricus terrestris, Actinia equina, Limaria tuberculata, Blaberus fuscus, Sus scrofa, Oryctolagus cuniculus, Gallus gallus [Wojczyk 1992, Nicholls 1971, Sarafian 1982, Stevens 1976, Mraz 1976a, Mraz 1976b, Mraz 1976c, Jefrey 1973, Mraz 1974, Mehl 1968, Fluharty 1978, Helwig 1977, Waheed 1980, Farooqui 1972, Nikolajczyk 1992, Gadella 1992]
- p-nitrocatechol sulfate + H2O -> p-nitrocatechol + sulfate; Homo sapiens, Acipenser gueldenstaedtii, Rattus norvegicus, Sus scrofa [Turkmen 2001, von Bulow 2001, Bognar 2006, Sarosiek 2004, Takakusaki 2005, Luca 2005, Oner-Iyidogan 2005, Bhattacharyya 2007, Jean 2006, Capotondo 2007, Wu 2007]
- phenanthryl sulfate + H2O -> phenanthrol + sulfate; Bos taurus [Nicholls 1971]
- phenyl sulfate + H2O -> phenol + sulfate; Bos taurus [Nicholls 1971]
- psychosine sulfate + H2O -> psychosine + sulfate (deacylated sulphatide); Homo sapiens [Fischer 1978b]
- pyridyl 3-sulfate + H2O -> pyridol + sulfate; Bos taurus [Nicholls 1971]
- pyridyl 4-sulfate + H2O -> pyridol + sulfate; Bos taurus [Nicholls 1971]
- seminolipid + H2O -> galactolipid + sulfate; Sus scrofa [Gadella 1992]
- sulfogalactosylceramide + H2O -> ? (Cys69 is the catalytic residue, and Lys302 and Lys123 act as residues anchoring the sulfate group to the active site, interaction with the enzyme active site, overview); Homo sapiens, Sus scrofa [Schenk 2009]
- sulfogalactosylglycerolipid + H2O -> ?; Mus musculus [Anupriwan 2008]
- sulfogalactosylglycerolipid + H2O -> ? (Cys69 is the catalytic residue, and Lys302 and Lys123 act as residues anchoring the sulfate group to the active site, interaction with the enzyme active site, overview); Homo sapiens, Sus scrofa [Schenk 2009]
- tyrosine O-sulfate + H2O -> tyrosine + sulfate; Oryctolagus cuniculus [Waheed 1980]

Metals and ions:
- Ca2+ (stimulates at 20 mM); Homo sapiens [Porter 1972]
- Cl- (activation of milt plasma arylsulfatase A is increased up to 78% after treatment with 160 mM NaCl, activation of spermatozoon arylsulfatase A is increased up to 147% after treatment with 160 mM NaCl); Acipenser gueldenstaedtii [Sarosiek 2004]
- Mg2+ (stimulates at 20 mM); Homo sapiens [Porter 1972]
- Mn2+ (required with taurodeoxycholate or other salt); Bos taurus [Jefrey 1973]
- Mn2+ (stimulates); Homo sapiens [Fluharty 1974, Porter 1972, Stevens 1975]
- ZnCl2 (stimulates at 20 mM); Homo sapiens [Porter 1972]

Activators (+):
- low ionic strength, about 0.01 M buffer activity without activator protein or detergent; Patella vulgata, Microcosmus sulcatus, Marthasterias glacialis, Tethya aurantium, Helix pomatia, Pecten jacobaeus, Lumbricus terrestris, Actinia equina, Limaria tuberculata, Blaberus fuscus [Mraz 1976a, Mraz 1976c, Mraz 1974]
- phosphatidylinositol and phosphatidylserine have no effect on the rate of sulfatide hydrolysis; Homo sapiens [Matzner 2009]
- Bile salts; Homo sapiens [Fluharty 1974, Porter 1972]
- Bile salts (cholate); Homo sapiens [Fluharty 1980]
- bis(monoacylglycero) phosphate (at a relative concentration of 30 mol% the lipid stimulates the reaction rate by a factor of 3.4); Homo sapiens [Matzner 2009]
- ceramide (inhibition or activation depends on substrate); Homo sapiens [Stinshoff 1975]
- cerebroside (inhibition or activation depends on substrate); Homo sapiens [Stinshoff 1975]
- Cl-; Homo sapiens [Porter 1972]
- dolichol (at a relative concentration of 30 mol% the lipid stimulates the reaction rate by a factor of 2.7); Homo sapiens [Matzner 2009]
- phosphatidic acid (at a relative concentration of 30 mol% the lipid stimulates the reaction rate by a factor of 3.1); Homo sapiens [Matzner 2009]
- phosphatidylcholine (inhibition or activation depends on substrate); Homo sapiens [Stinshoff 1975]
- Protein factor; Homo sapiens, Rattus norvegicus [Fischer 1978a, Fischer 1975, Mraz 1976b]
- Protein factor (activator protein stimulates lipid soluble substrates more than water soluble substrates); Homo sapiens [Fischer 1978b]
- Protein factor (degradation of sulfosphingolipids and sulfoglycerolipids with or without activator protein, critical micellar concentration important); Homo sapiens [Fischer 1978b]
- Protein factor (enzyme cleaves cerebroside sulfates only in the presence of either specific detergent, e.g. taurodeoxycholate or human activator protein); Homo sapiens [Mraz 1976a]
- Protein factor (no requirement for activators when acting on cerebroside sulfate); Homo sapiens [Stinshoff 1975]
- psychosine (inhibition or activation is substrate-dependent); Homo sapiens [Stinshoff 1975]
- saposin B (small activator protein to solubilize hydrophobic substrates); Homo sapiens [Lukatela 1998]
- sphingomyelin (inhibition or activation depends on substrate); Homo sapiens [Stinshoff 1975]
- taurodeoxycholate; Homo sapiens [Fischer 1975]
- taurodeoxycholate (acidic form of enzyme is active without taurodeoxycholate); Helix pomatia, Pecten jacobaeus, Patella vulgata, Lumbricus terrestris, Microcosmus sulcatus, Marthasterias glacialis, Actinia equina, Limaria tuberculata, Blaberus fuscus, Tethya aurantium [Mraz 1974]
- taurodeoxycholate (and MnCl2 or other salt required); Bos taurus [Jefrey 1973]
- taurodeoxycholate (enzyme cleaves cerebroside sulfates only in the presence of either specific detergent, e.g. taurodeoxycholate or human activator protein); Homo sapiens [Mraz 1976a, Stevens 1975]
- ZnCl2; Homo sapiens [Porter 1972]

Inhibitors (-):
- cumulus oocyte complex dispersion caused by AS-A is the same in the presence or absence of apigenin; Sus scrofa [Wu 2007]
- dispersion of cumulus layers of cumulus oocyte complexes still occur in co-incubates with preimmune IgG treated sperm; Mus musculus [Wu 2007]
- estrogens do not significantly change ASA activity in epithelial, HCC1937, or MCF10A cells. Estrone 3-sulfate and estradiol sulfate do not significantly decline ASA in myoepithelial, MCF7, and T47D cells; Homo sapiens [Bhattacharyya 2007]
- secretion and stability of wtASA is decreased by the coexpression of defective P377L-pdASA; Homo sapiens [Poeppel 2010]
- 4-methylumbelliferyl phosphate; Homo sapiens, Sus scrofa [Schenk 2009]
- Ag+; Bos taurus, Oryctolagus cuniculus [Nicholls 1971, Farooqui 1979]
- Ag+ (100% inhibition at 0.008 mM or 0.025 mM in seminal plasma or sperm extract); Sus scrofa [Gadella 1992]
- AgNO3 (50% decreased activity in milt plasma with 60 nM AgNO3 and 50% decreased activity in spermatozoon with 4 nM AgNO3); Acipenser gueldenstaedtii [Sarosiek 2004]
- anti-AS-A IgG (dispersion of cumulus layers of cumulus oocyte complexes does not occurr in co-incubates with anti-AS-A IgG treated sperm and in the presence of apigenin); Mus musculus [Wu 2007]
- ascorbate; Oryctolagus cuniculus [Farooqui 1979]
- ascorbate (alone no effect, enhances the inhibition by Cu2+); Gallus gallus [Farooqui 1972]
- barium acetate; Rattus norvegicus [Jean 2006]
- Ca2+ (CaCl2 reduces the reaction rate in the low millimolar range); Homo sapiens [Matzner 2009]
- Ca2+ (at 30 mM); Homo sapiens [Porter 1972]
- Cd2+; Homo sapiens [Porter 1972]
- ceramide (inhibition or activation depends on substrate); Homo sapiens [Stinshoff 1975]
- cerebroside (inhibition or activation depends on substrate); Homo sapiens [Stinshoff 1975]
- Cerebroside 6-sulfate; Sus scrofa [Mehl 1968]
- cerebroside sulfate (competitive to 1-O-acyl-2-O-alkyl3-O-(beta-D-galactopyranoside-3'-sulfate)glycerol); Homo sapiens [Fluharty 1974]
- cerebroside sulfate (nitrocatechol as substrate); Sus scrofa [Mehl 1968]
- CN-; Homo sapiens, Gallus gallus [Fluharty 1978, Farooqui 1972]
- Cu2+; Bos taurus, Homo sapiens, Oryctolagus cuniculus [Nicholls 1971, Porter 1972, Farooqui 1979]
- Cu2+ (inhibition enhanced in presence of carbonyl reagents or ascorbic acid); Gallus gallus [Farooqui 1972]
- estradiol (significantly declines ASA in myoepithelial, MCF7, and T47D cells); Homo sapiens [Bhattacharyya 2007]
- estrone (significant declines ASA in myoepithelial, MCF7, and T47D cells); Homo sapiens [Bhattacharyya 2007]
- ethanol (decreases ASA activity levels in the liver, but not in the cerebral cortex and kidney); Rattus norvegicus [Jean 2006]
- F-; Gallus gallus [Farooqui 1972]
- Fe3+; Homo sapiens, Oryctolagus cuniculus [Porter 1972, Farooqui 1979]
- Galactose 3-sulfate; Sus scrofa [Mehl 1968]
- Galactose 6-sulfate; Sus scrofa [Mehl 1968]
- H2SO4 (50% decreased activity in milt plasma with 25 mM H2SO4 and 26% decreased activity in spermatozoon with 25 mM H2SO4); Acipenser gueldenstaedtii [Sarosiek 2004]
- H3PO4 (56% decreased activity in milt plasma with 1 mM H3PO4 and 43% decreased activity in spermatozoon with 1 mM H2SO4); Acipenser gueldenstaedtii [Sarosiek 2004]
- Hg2+; Homo sapiens [Porter 1972]
- hydrazine; Bos taurus, Oryctolagus cuniculus [Nicholls 1971, Farooqui 1979]
- hydroxylamine; Bos taurus, Oryctolagus cuniculus [Nicholls 1971, Jefrey 1973, Farooqui 1979]
- K2HPO4; Actinia equina, Blaberus fuscus, Helix pomatia, Limaria tuberculata, Lumbricus terrestris, Marthasterias glacialis, Microcosmus sulcatus, Patella vulgata, Pecten jacobaeus, Tethya aurantium [Mraz 1974]
- K2SO4; Bos taurus [Nicholls 1971, Jefrey 1973]
- Mg2+ (MgCl2 reduces the reaction rate in the low millimolar range); Homo sapiens [Matzner 2009]
- Mg2+ (at 30 mM); Homo sapiens [Porter 1972]
- Mn2+ (MnCl2 reduces the reaction rate in the low millimolar range); Homo sapiens [Matzner 2009]
- Mn2+ (at 30 mM); Homo sapiens [Porter 1972]
- N-ethylmaleimide (no inhibition at pH 5.5, but at pH 5.0); Gallus gallus [Farooqui 1972]
- Na+ (enzymatic activity is inhibited at NaCl concentrations exceeding 20 mM, at 50 and 200 mM the rate of sulfatide hydrolysis is diminished by about 50 and 75%, respectively); Homo sapiens [Matzner 2009]
- Na2SO4; Actinia equina, Blaberus fuscus, Helix pomatia, Limaria tuberculata, Lumbricus terrestris, Marthasterias glacialis, Microcosmus sulcatus, Patella vulgata, Pecten jacobaeus, Tethya aurantium [Mraz 1974]
- nitrocatechol sulfate; Homo sapiens, Sus scrofa [Porter 1972, Mehl 1968]
- nitrocatechol sulfate (noncompetitive inhibition); Homo sapiens [Stinshoff 1975]
- p-hydroxymercuribenzoate; Bos taurus [Nicholls 1971]
- p-hydroxymercuribenzoate (no inhibition at pH 5.5, but at pH 5.0); Gallus gallus [Farooqui 1972]
- phophatidylinositol (inhibition or activation depends on substrate); Homo sapiens [Stinshoff 1975]
- phosphate (competitive inhibitor); Homo sapiens [Matzner 2009]
- phosphatidylcholine (inhibition or activation depends on substrate); Homo sapiens [Stinshoff 1975]
- PO43-; Homo sapiens, Gallus gallus [Fluharty 1978, Farooqui 1972]
- psychosine (inhibition or activation is substrate-dependent); Homo sapiens [Stinshoff 1975]
- Semicarbazide; Oryctolagus cuniculus [Farooqui 1979]
- Sn2+; Homo sapiens [Porter 1972]
- SO32-; Homo sapiens, Gallus gallus [Fluharty 1978, Farooqui 1972]
- SO32- (competitive inhibitor); Homo sapiens [Roy 1976]
- SO42-; Bos taurus, Actinia equina, Blaberus fuscus, Helix pomatia, Limaria tuberculata, Lumbricus terrestris, Marthasterias glacialis, Microcosmus sulcatus, Patella vulgata, Pecten jacobaeus, Tethya aurantium, Homo sapiens, Gallus gallus [Nicholls 1971, Mraz 1974, Porter 1972, Fluharty 1978, Farooqui 1972]
- sphingomyelin (inhibition or activation depends on substrate); Homo sapiens [Stinshoff 1975]
- sulfite (competitive inhibitor); Homo sapiens [Matzner 2009]
- the lysosomal degradation of endocytosed enzymes strongly inhibited in CLN6 defective cells; Homo sapiens [Heine 2004]
- thiol reagents; Homo sapiens [Fluharty 1978]

References:
[Wojczyk 1992] Wojczyk, B.; Hoja, D.; Litynska, A. Purification of rat liver arylsulfatase A and its microheterogeneity assayed by crossed affinity-immunoelectrophoresis (1992), Acta Biochim. Pol., 39, 355-367.
[Nicholls 1971] Nicholls, R.G.; Roy, A.B. Arylsulfatases (1971), The Enzymes, 3rd Ed. (Boyer, P. D. , ed. ), 5, 21-41.
[Sarafian 1982] Sarafian, T.A.; Fluharty, A.L.; Kihara, H.; Helfand, G.; Edmond, J. Large scale purification of pyrogen-free human arylsulfatase A (1982), J. Appl. Biochem., 4, 126-132.
[Fluharty 1980] Fluharty, A.L.; Stevens, R.L.; Miller, R.T.; Kihara, H. Bile salt activation of cerebroside sulphate sulphohydrolase (1980), Biochem. J., 189, 45-49.
[Fischer 1978a] Fischer, G.; Jatzkewitz, H. The activator of cerebroside-sulphatase. A model of the activation (1978), Biochim. Biophys. Acta, 528, 69-76.
[Stevens 1976] Stevens, R.L.; Fluharty, A.L.; Killgrove, A.R.; Kihara, H. Microheterogeneity of arylsulfatase A from human tissues (1976), Biochim. Biophys. Acta, 445, 661-671.
[Fischer 1975] Fischer, G.; Jatzkewitz, H. The activator of cerebroside sulphatase. Purification from human liver and identification as a protein (1975), Hoppe-Seyler's Z. Physiol. Chem., 356, 605-613.
[Mraz 1976a] Mraz, W.; Fischer, G.; Jatzkewitz, H. The activator of human cerebroside sulphatase. Activating effect on the acidic forms of the sulphatases from invertebrates (1976), Hoppe-Seyler's Z. Physiol. Chem., 357, 201-206.
[Mraz 1976b] Mraz, W.; Fischer, G.; Jatzkewitz, H. The activator of cerebroside sulphatase. Lysosomal localization (1976), Hoppe-Seyler's Z. Physiol. Chem., 357, 1181-1191.
[Mraz 1976c] Mraz, W.; Jatzkewitz, H. Cerebroside sulphatase activity of arylsulphatase (acidic forms) from invertebrates in the absence of activators (1976), Hoppe-Seyler's Z. Physiol. Chem., 357, 1193-1195.
[Jefrey 1973] Jefrey, A.; Roy, A.B. The sulphatase of ox liver. XVI. A comparison of the arylsulphatase and cerebroside sulphatase activities of sulphatase A (1973), Biochim. Biophys. Acta, 293, 178-190.
[Mraz 1974] Mraz, W.; Jatzkewitz, H. Cerebroside sulphatase activity of arylsulphatases from various invertebrates (1974), Hoppe-Seyler's Z. Physiol. Chem., 355, 33-44.
[Stinshoff 1975] Stinshoff, K.; Jatzkewitz, H. Comparison of the cerebroside sulphatase and the arylsulphatase activity of human sulphatase A in the absence of activators (1975), Biochim. Biophys. Acta, 377, 126-138.
[Fluharty 1974] Fluharty, A.L.; Stevens, R.L.; Miller, R.T.; Kihara, H. Sulfoglycerogalactolipid from rat testis: a substrate for pure human arylsulfatase A (1974), Biochem. Biophys. Res. Commun., 61, 348-354.
[Porter 1972] Porter, M.T.; Fluharty, A.L.; De la Flor, S.; Kihara, H. Cerebroside sulfatase determination in cultured human fibroblasts (1972), Biochim. Biophys. Acta, 258, 769-778.
[Roy 1979] Roy, A.B. The hydrolysis of ascorbate 2-sulfate by sulfatase A (1979), Methods Enzymol., 62, 42-47.
[Mehl 1968] Mehl, E.; Jatzkewitz, H. Cerebroside 3-sulfate as a physiological substrate of arylsulfatase A (1968), Biochim. Biophys. Acta, 151, 619-627.
[Fluharty 1978] Fluharty, A.L.; Edmond, J. Arylsulfatases A and B from human liver (1978), Methods Enzymol., 50, 537-547.
[Helwig 1977] Helwig, J.J.; Farooqui, A.A.; Bollack, C.; Mandel, P. Purification and some properties of arylsulphatases A and B from rabbit kidney cortex (1977), Biochem. J., 165, 127-134.
[Farooqui 1979] Farooqui, A.A.; Srivastava, P.N. Isolation, characterization and the role of rabbit testicular arysulphatase A in fertilization (1979), Biochem. J., 181, 331-337.
[Waheed 1980] Waheed, A.; Van Etten, R.L. Chemical characterization and substrate specificity of rabbit liver aryl sulfatase A (1980), Biochim. Biophys. Acta, 614, 92-101.
[Farooqui 1972] Farooqui, A.A.; Bachhawat, B.K. Purification and properties of arylsulphatase A from chicken brain (1972), Biochem. J., 126, 1025-1033.
[Stevens 1975] Stevens, R.L.; Fluharty, A.L.; Skokut, M.H.; Kihara, H. Purification and properties of arylsulfatase. A from human urine (1975), J. Biol. Chem., 250, 2495-2501.
[Fischer 1978b] Fischer, G.; Reiter, S.; Jatzkewitz, H. Enzymic hydrolysis of sulphosphingolipids and sulphoglycerolipids by sulphatase A in the presence and absence of activator protein (1978), Hoppe-Seyler's Z. Physiol. Chem., 359, 863-866.
[Nikolajczyk 1992] Nikolajczyk, B.S.; O'Rand, M.G. Characterization of rabbit testis beta-galactosidase and arylsulfatase A: purification and localization in spermatozoa during the acrosome reaction (1992), Biol. Reprod., 46, 366-378.
[Gadella 1992] Gadella, B.M.; Colenbrander, B.; van Golde, L.M.; Lopes-Cardozo, M. Characterization of three arylsulfatases in semen: seminolipid sulfohydrolase activity is present in seminal plasma (1992), Biochim. Biophys. Acta, 1128, 155-162.
[Park 1996] Park, D.S.; Poretz, R.D.; Ricketts, M.H.; Manowitz, P. Arylsulfatase A: relationship of genotype to variant electrophoretic properties (1996), Biochem. Genet., 34, 149-161.
[Lukatela 1998] Lukatela, G.; Krauss, N.; Theis, K.; Selmer, T.; Gieselmann, V.; von Figura, K.; Saenger, W. Crystal structure of human arylsulfatase A: the aldehyde function and the metal ion at the active site suggest a novel mechanism for sulfate ester hydrolysis (1998), Biochemistry, 37, 3654-3664.
[Sommerlade 1994] Sommerlade, H.J.; Selmer, T.; Ingendoh, A.; Gieselmann, V.; von Figura, K.; Neifer, K.; Schmidt, B. Glycosylation and phosphorylation of arylsulfatase A (1994), J. Biol. Chem., 269, 20977-20981.
[Roy 1976] Roy, A.B. Sulphatases, lysosomes and disease (1976), Aust. J. Exp. Biol. Med. Sci., 54, 111-135.
[Franco 1995] Franco, B.; Meroni, G.; Parenti, G.; Levilliers, J.; Bernard, L.; Gebbia, M.; Cox, L.; Maroteaux, P.; Sheffield, L.; Rappold, G.A.; et al. A cluster of sulfatase genes on Xp22.3: mutations in chondrodysplasia punctata (CDPX) and implications for warfarin embryopathy (1995), Cell, 81, 15-25.
[Lewinski 2000] Lewinski, K.; Chruszcz, M.; Ksiazek, D.; Laidler, P. Crystallization and preliminary crystallographic analysis of a new crystal form of arylsulfatase A isolated from human placenta (2000), Acta Crystallogr. Sect. D, 56, 650-652.
[Marcao 2003] Marcao, A.; Simonis, H.; Schestag, F.; Sa Miranda, M.C.; Gieselmann, V. Biochemical characterization of two (C300F, P425T) arylsulfatase a missense mutations (2003), Am. J. Med. Genet., 116A, 238-242.
[Weerachatyanukul 2003] Weerachatyanukul, W.; Xu, H.; Anupriwan, A.; Carmona, E.; Wade, M.; Hermo, L.; da Silva, S.M.; Rippstein, P.; Sobhon, P.; Sretarugsa, P.; Tanphaichitr, N. Acquisition of arylsulfatase A onto the mouse sperm surface during epididymal transit (2003), Biol. Reprod., 69, 1183-1192.
[Vagedes 2002] Vagedes, P.; Saenger, W.; Knapp, E.W. Driving forces of protein association: the dimer-octamer equilibrium in arylsulfatase A (2002), Biophys. J., 83, 3066-3078.
[Turkmen 2001] Turkmen, S.; Oner, P.; Cinar, F.; Kocak, H.; Guvenen, G.; Altun, H.; Eryavuz, Y. Evaluation of leukocyte arylsulfatase-A activity in patients with breast cancer and benign breast disease (2001), Cancer Lett., 166, 95-101.
[Baldoni 2002] Baldoni, E.; Tomassoni, D.; Traini, E.; Indraccolo, S.R.; Ricci, R.; Vitaioli, L. Sulfatides and arylsulfatase A activity in major salivary glands of hamster (Mesocricetus auratus) after adenocarcinoma induction in oral cavity (2002), Comp. Biochem. Physiol. B, 131B, 787-794.
[Regis 2002] Regis, S.; Corsolini, F.; Stroppiano, M.; Cusano, R.; Filocamo, M. Contribution of arylsulfatase A mutations located on the same allele to enzyme activity reduction and metachromatic leukodystrophy severity (2002), Hum. Genet., 110, 351-355.
[Yaghootfam 2003] Yaghootfam, A.; Schestag, F.; Dierks, T.; Gieselmann, V. Recognition of arylsulfatase A and B by the UDP-N-acetylglucosamine:lysosomal enzyme N-acetylglucosamine-phosphotransferase (2003), J. Biol. Chem., 278, 32653-32661.
[Heine 2004] Heine, C.; Koch, B.; Storch, S.; Kohlschutter, A.; Palmer, D.N.; Braulke, T. Defective endoplasmic reticulum-resident membrane protein CLN6 affects lysosomal degradation of endocytosed arylsulfatase A (2004), J. Biol. Chem., 279, 22347-22352.
[von Bulow 2001] von Bulow, R.; Schmidt, B.; Dierks, T.; von Figura, K.; Uson, I. Crystal structure of an enzyme-substrate complex provides insight into the interaction between human arylsulfatase A and its substrates during catalysis (2001), J. Mol. Biol., 305, 269-277.
[Yaghootfam 2004] Yaghootfam, A.; Baumann, N.; Schwarz, A.; Gieselmann, V. Three novel mutant arylsulfatase A alleles causing metachromatic leukodystrophy (2004), Neurochem. Res., 29, 933-942.
[Chen 2001] Chen, X.G.; Poretz, R.D. Lead causes human fibroblasts to mis-sort arylsulfatase A (2001), Toxicology, 163, 107-114.
[Christianson 2004] Christianson, T.M.; Starr, C.M.; Zankel, T.C. Overexpression of inactive arylsulfatase mutants and in vitro activation by light-dependent oxidation with vanadate (2004), Biochem. J., 382, 581-587.
[Bognar 2006] Bognar, S.K.; Foretic, B.; Furac, I.; Vukelic, Z.; Grubesic, Z. Kinetics and activity of arylsulfatase A in leukocytes derived from patients with cerebral palsy (2006), Acta Pharm., 56, 95-104.
[Sarosiek 2004] Sarosiek, B.; Ciereszko, A.; Kolman, R.; Glogowski, J. Characteristics of arylsulfatase in Russian sturgeon (Acipenser gueldenstaedti) semen (2004), Comp. Biochem. Physiol. B, 139, 571-579.
[Takakusaki 2005] Takakusaki, Y.; Hisayasu, S.; Hirai, Y.; Shimada, T. Coexpression of formylglycine-generating enzyme is essential for synthesis and secretion of functional arylsulfatase A in a mouse model of metachromatic leukodystrophy (2005), Hum. Gene Ther., 16, 929-936.
[Luca 2005] Luca, T.; Givogri, M.I.; Perani, L.; Galbiati, F.; Follenzi, A.; Naldini, L.; Bongarzone, E.R. Axons mediate the distribution of arylsulfatase A within the mouse hippocampus upon gene delivery (2005), Mol. Ther., 12, 669-679.
[Oner-Iyidogan 2005] Oner-Iyidogan, Y.; Oner, P.; Kocak, H.; Lama, A.; Gurdol, F.; Bekpinar, S.; Unur, N.; Ozbek-Kir, Z. Evaluation of leukocyte arylsulphatase a, serum interleukin-6 and urinary heparan sulphate following tamoxifen therapy in breast cancer (2005), Pharmacol. Res., 52, 340-345.
[Bhattacharyya 2007] Bhattacharyya, S.; Tobacman, J.K. Steroid sulfatase, arylsulfatases A and B, galactose-6-sulfatase, and iduronate sulfatase in mammary cells and effects of sulfated and non-sulfated estrogens on sulfatase activity (2007), J. Steroid Biochem. Mol. Biol., 103, 20-34.
[Kasinathan 2006] Kasinathan, C.; Jean, S.; Manowitz, P. Tyrosine sulfation of arylsulfatase A and its peptide (2006), Protein Pept. Lett., 13, 357-361.
[Jean 2006] Jean, S.; Kasinathan, C.; Buyske, S.; Manowitz, P. Ethanol decreases rat hepatic arylsulfatase A activity levels (2006), Alcohol. Clin. Exp. Res., 30, 1950-1955.
[Jimenez 2006] Jimenez, I.; Fierro, R.; Gonzalez-Marquez, H.; Mendoza-Hernandez, G.; Romo, S.; Betancourt, M. Carbohydrate affinity chromatography indicates that arylsulfatase-A from capacitated boar sperm has mannose and N-acetylglucosamine/sialic acid residues (2006), Arch. Androl., 52, 455-462.
[Capotondo 2007] Capotondo, A.; Cesani, M.; Pepe, S.; Fasano, S.; Gregori, S.; Tononi, L.; Venneri, M.A.; Brambilla, R.; Quattrini, A.; Ballabio, A.; Cosma, M.P.; Naldini, L.; Biffi, A. Safety of arylsulfatase A overexpression for gene therapy of metachromatic leukodystrophy (2007), Hum. Gene Ther., 18, 821-836.
[Wu 2007] Wu, A.; Anupriwan, A.; Iamsaard, S.; Chakrabandhu, K.; Santos, D.C.; Rupar, T.; Tsang, B.K.; Carmona, E.; Tanphaichitr, N. Sperm surface arylsulfatase A can disperse the cumulus matrix of cumulus oocyte complexes (2007), J. Cell. Physiol., 213, 201-211.
[Lugowska 2009] Lugowska, A.; Wlodarski, P.; Ploski, R.; Mierzewska, H.; Dudzinska, M.; Matheisel, A.; Swietochowska, H.; Tylki-Szymanska, A. Molecular and clinical consequences of novel mutations in the arylsulfatase A gene (2009), Clin. Genet., 75, 57-64.
[Anupriwan 2008] Anupriwan, A.; Schenk, M.; Kongmanas, K.; Vanichviriyakit, R.; Santos, D.C.; Yaghoubian, A.; Liu, F.; Wu, A.; Berger, T.; Faull, K.F.; Saitongdee, P.; Sretarugsa, P.; Tanphaichitr, N. Presence of arylsulfatase A and sulfogalactosylglycerolipid in mouse ovaries: localization to the corpus luteum (2008), Endocrinology, 149, 3942-3951.
[Matzner 2009] Matzner, U.; Breiden, B.; Schwarzmann, G.; Yaghootfam, A.; Fluharty, A.L.; Hasilik, A.; Sandhoff, K.; Gieselmann, V. Saposin B-dependent reconstitution of arylsulfatase a activity in vitro and in cell culture models of metachromatic leukodystrophy (2009), J. Biol. Chem., 284, 9372-9381.
[Schroeder 2010] Schroeder, S.; Matthes, F.; Hyden, P.; Andersson, C.; Fogh, J.; Mueller-Loennies, S.; Braulke, T.; Gieselmann, V.; Matzner, U. Site-specific analysis of N-linked oligosaccharides of recombinant lysosomal arylsulfatase A produced in different cell lines (2010), Glycobiology, 20, 248-259.
[Schenk 2009] Schenk, M.; Koppisetty, C.A.; Santos, D.C.; Carmona, E.; Bhatia, S.; Nyholm, P.G.; Tanphaichitr, N. Interaction of arylsulfatase-A (ASA) with its natural sulfoglycolipid substrates: a computational and site-directed mutagenesis study (2009), Glycoconj. J., 26, 1029-1045.
[Cesani 2009] Cesani, M.; Capotondo, A.; Plati, T.; Sergi, L.S.; Fumagalli, F.; Roncarolo, M.G.; Naldini, L.; Comi, G.; Sessa, M.; Biffi, A. Characterization of new arylsulfatase A gene mutations reinforces genotype-phenotype correlation in metachromatic leukodystrophy (2009), Hum. Mutat., 30, E936-E945.
[Fujita 2010] Fujita, K.; Teramura, N.; Hattori, S.; Irie, S.; Mitsunaga-Nakatsubo, K.; Akimoto, Y.; Sakamoto, N.; Yamamoto, T.; Akasaka, K. Mammalian arylsulfatase A functions as a novel component of the extracellular matrix (2010), Connect. Tissue Res., 51, 388-396.
[Poeppel 2010] Poeppel, P.; Abouzied, M.M.; Voelker, C.; Gieselmann, V. Misfolded endoplasmic reticulum retained subunits cause degradation of wild-type subunits of arylsulfatase A heteromers (2010), FEBS J., 277, 3404-3414.
[Boehringer 2017] Boehringer, J.; Santer, R.; Schumacher, N.; Gieseke, F.; Cornils, K.; Pechan, M.; Kustermann-Kuhn, B.; Handgretinger, R.; Schoels, L.; Harzer, K.; Kraegeloh-Mann, I.; Mueller, I. Enzymatic characterization of novel arylsulfatase A variants using human arylsulfatase A-deficient immortalized mesenchymal stromal cells (2017), Hum. Mutat., 38, 1511-1520 .
[Issa 2018] Issa, A.B.; Feki, F.K.; Jdila, M.B.; Khabou, B.; Rhouma, B.B.; Ammar-Keskes, L.; Triki, C.; Fakhfakh, F. Clinical, molecular, and computational analysis showed a novel homozygous mutation among the substrate-binding site of ARSA protein in consanguineous family with late-infantile MLD (2018), J. Mol. Neurosci., 66, 17-25 .